CH3-R (cpd12750) in ModelSEED biochemistry

Synonyms: Methyl-acceptor

KEGG C05694

Formed in:
- Se-Adenosylselenomethionine + R <=> Se-Adenosylselenohomocysteine + CH3-R (rxn06818, EC 2.1.1.-)
Consumed in:
- 1-Phenanthrol + CH3-R <=> 1-Methoxyphenanthrene + R (rxn06948, EC 2.1.1.-)
- CH3-R + 1-Hydroxy-6-methoxypyrene <=> R + 1,6-Dimethoxypyrene (rxn16042, EC 2.1.1.-)